Automatic matches of the figure's words to Homo sapiens gene names (unchecked): TH, BCR, LYN, SYK, BTK, PLCG2

Caption: BTK structure and BCR pathway. (A) CYS481 on the catalytic domain of BTK is the main target of BTKi, while boosted by phosphorylation of TYR223 and TYR551. (B) Signal transduction in the BCR signaling pathway, which can be inhibited by BTKi through cross-linking multiple pathways (NFAT, MAPK, NF-kB)
Paper: In Silico Investigation
of BTK as a Potent Immunomodulatory Target: Exploring Novel Therapeutic
Approaches for Multiple Sclerosis. Afsheen Saba, et al. ACS Omega. 2025 Jul 22;10(30). PMC12332581, F1
Pathway figure: BTK structure and BCR pathway
